# Diphenoxylate Action Pathway (SMP0000675, PW000652)

Organism: Homo sapiens
Category: Metabolite Pathway / Drug Action

## Summary
Diphenoxylate (also known as Difenossilato or Lomotil) is analgesic that can bind to mu-type opioid receptor to activate associated G-protein in the sensory neurons of central nervous system (CNS), which will reduce the level of intracellular cAMP by inhibiting adenylate cyclase. The binding of diphenoxylate will eventually lead to reduced pain because of decreased nerve conduction and release of neurotransmitter. Hyperpolarization of neuron is caused by inactivation of calcium channels and activation of potassium channels via facilitated by G-protein.

## Proteins
Sodium/potassium-transporting ATPase subunit alpha-3 (ATP1A3, P13637); Alpha-1A adrenergic receptor (ADRA1A, P35348); Glutamate [NMDA] receptor subunit 3A (GRIN3A, Q8TCU5); Sodium channel subunit beta-1 (SCN1B, Q07699); ATPase, (Na+)/K+ transporting, beta 4 polypeptide (B7ZKV8); Beta-endorphin (POMC, P01203); Sodium channel protein type 10 subunit alpha (SCN10A, Q9Y5Y9); Sodium/potassium-transporting ATPase subunit gamma (FXYD2, P54710); Sodium/potassium-transporting ATPase subunit beta-3 (ATP1B3, P54709); Sodium-dependent noradrenaline transporter (SLC6A2, P23975); Neuroendocrine convertase 2 (PCSK2, P16519); Neuronal acetylcholine receptor subunit alpha-4 (CHRNA4, P43681); Pro-opiomelanocortin (POMC, P01189); D(1A) dopamine receptor (DRD1, P21728); Neuronal acetylcholine receptor subunit beta-2 (CHRNB2, P17787); Sodium-dependent serotonin transporter (SLC6A4, P31645); Sodium/potassium-transporting ATPase subunit beta-1 (ATP1B1, P05026); Sodium/potassium-transporting ATPase subunit beta-2 (ATP1B2, P14415); Sodium/potassium-transporting ATPase subunit alpha-4 (ATP1A4, Q13733); Sodium/potassium-transporting ATPase subunit alpha-1 (ATP1A1, P05023); Voltage-dependent calcium channel subunit alpha-2/delta-2 (CACNA2D2, Q9NY47); Sodium-dependent dopamine transporter (SLC6A3, Q01959); Voltage-dependent P/Q-type calcium channel subunit alpha-1A (CACNA1A, O00555); Mu-type opioid receptor (OPRM1, P35372); Glutamate [NMDA] receptor subunit zeta-1 (GRIN1, Q05586); 5-hydroxytryptamine receptor 1A (HTR1A, P08908); Voltage-dependent L-type calcium channel subunit beta-1 (CACNB1, Q02641); Kv channel-interacting protein 2 (KCNIP2, Q9NS61); Glutamate [NMDA] receptor subunit epsilon-1 (GRIN2A, Q12879); Potassium voltage-gated channel subfamily D member 2 (KCND2, Q9NZV8); Sodium/potassium-transporting ATPase subunit alpha-2 (ATP1A2, P50993)

## Metabolites
Adenosine diphosphate; Adenosine triphosphate; Calcium; Diphenoxylate; Dopamine; Norepinephrine; Phosphate; Potassium; Serotonin; Sodium; Water

## Steps
1. Transport: Potassium [Cytoplasm] => Potassium [Extracellular Space]; transporter: Nicotinic Acetylcholine Receptor (CHRNB2, CHRNA4), Voltage Gated Potassium Channel (KCND2, KCNIP2)
2. Transport: Sodium [Extracellular Space] => Sodium [Cytoplasm]; transporter: Sodium channel (SCN10A, SCN1B), Nicotinic Acetylcholine Receptor (CHRNB2, CHRNA4)
3. Transport: Calcium [Extracellular Space] => Calcium [Cytoplasm]; transporter: L type Calcium channel (CACNA2D2, CACNB1, CACNA1A), Nicotinic Acetylcholine Receptor (CHRNB2, CHRNA4), Glutamate receptor ionotropic (GRIN3A, GRIN2A, GRIN1)
4. Transport: Norepinephrine => Norepinephrine [Extracellular Space]
5. Transport: Sodium [Extracellular Space] + Norepinephrine [Extracellular Space] => Norepinephrine + Sodium; transporter: Sodium-dependent noradrenaline transporter (SLC6A2)
6. Transport: Serotonin => Serotonin [Extracellular Space]
7. Transport: Sodium [Extracellular Space] + Serotonin [Extracellular Space] => Serotonin + Sodium; transporter: Sodium-dependent serotonin transporter (SLC6A4)
8. Transport: Sodium [Extracellular Space] + Dopamine [Extracellular Space] => Dopamine + Sodium; transporter: Sodium-dependent dopamine transporter (SLC6A3)
9. Transport: Dopamine => Dopamine [Extracellular Space]
10. Adenosine triphosphate [Neuron, Cytoplasm] + Water [Neuron, Cytoplasm] + 3 Sodium [Neuron, Cytoplasm] + 2 Potassium [Neuron, Extracellular Space] => Adenosine diphosphate [Neuron, Cytoplasm] + Phosphate [Neuron, Cytoplasm] + 3 Sodium [Neuron, Extracellular Space] + 2 Potassium [Neuron, Cytoplasm]; catalysed by Sodium/potassium ATPase (ATP1A3, ATP1A2, FXYD2, ATP1B3, ATP1A4, ATP1B2, ATP1B1, ATP1A1) in Cell Membrane; EC 3.6.3.9
11. Pro-opiomelanocortin (POMC) => Beta-endorphin (POMC); catalysed by Neuroendocrine convertase 2 (PCSK2); EC 3.4.21.94
12. Transport: Beta-endorphin (POMC) => Beta-endorphin (POMC) [Extracellular Space]

## Regulation
Activation (+): Norepinephrine activation of Alpha-1A adrenergic receptor; Alpha-1A adrenergic receptor (ADRA1A) [Cell Membrane]; Norepinephrine [Extracellular Space]
Activation (+): Dopamine activation of dopamine receptor; Dopamine [Extracellular Space]; D(1A) dopamine receptor (DRD1) [Cell Membrane]
Activation (+): Beta-Endorphin activation of Mu-Type Receptor; Beta-endorphin (POMC) [Extracellular Space]; Mu-type opioid receptor (OPRM1) [Cell Membrane]
Activation (+): Serotonin activate of 5-hydroxytryptamine receptor 1A; 5-hydroxytryptamine receptor 1A (HTR1A) [Cell Membrane]; Serotonin [Extracellular Space]
Activation (+): Diphenoxylate; Diphenoxylate activation of Mu-type opioid receptor; Mu-type opioid receptor (OPRM1)

## Linked pathways
Diphenoxylate activation of Mu-type opioid receptor; Beta-Endorphin activation of Mu-Type Receptor; Serotonin activate of 5-hydroxytryptamine receptor 1A; Norepinephrine activation of Alpha-1A adrenergic receptor; Dopamine activation of dopamine receptor

## References
PMID 2841104, PMID 7905839, PMID 7957926, PMID 7891175, PMID 11176968, PMID 10049321, PMID 8898206, PMID 1385409, PMID 1309651, PMID 7916667, PMID 9880589, PMID 10766861, PMID 10762351, PMID 9839820, PMID 16641997, PMID 21248752, PMID 7851891